Pancreatic Neoplasm
Organism: Homo sapiens
Source: DisGeNet, disease

Members (92):
ABO, AHR, AKT2, ANXA10, APC, ATM, ATRX, AXL, BAP1, BCAR1, BCL2L1, BRCA1, BRCA2, CD24, CD44, CDH1, CDKN2A, CFLAR, CLPTM1, CNR1, CNR2, CTNNB1, CXCL8, DAXX, DPYD, EFEMP1, EGFR, EP300, EPCAM, ETAA1, FGF13, FOXP1, FXYD3, GADD45A, GAGE1, HIF1A, IFNA13, IFNA2, IFNA5, IL24, KDR, KLF5, KRAS, LY6E, MAP2K4, MEN1, MMP9, MSLN, MYC, NFKBIA
NR4A1, NR5A2, NRP1, PALB2, PALLD, PDX1, PLAU, PPARG, PTCH1, PTEN, PTGS2, PTHLH, RAP1GAP, RB1, RBBP8, RNF43, SLC29A1, SMAD4, SOD2, SPINK1, SST, SSTR1, SSTR2, SSTR3, STAT3, STK11, SUGCT, SYCP1, TERT, TFPI2, TGFB1, TNF, TNFRSF10B, TNFSF10, TP53, TP63, TSC2, TYMP, TYMS, VEGFB, WT1, ZNRF3